Organism: Homo sapiens
Assembly: Heterohexamer

Components:
1. RBX1 (E3 ubiquitin-protein ligase RBX1, UniProt P62877), 2 copies
2. CUL3 (Cullin-3, UniProt Q13618), 2 copies
3. KBTBD8 (Kelch repeat and BTB domain-containing protein 8, UniProt Q8NFY9), 2 copies

EC: 2.3.2.32
Evidence: biological system reconstruction evidence based on inference from background scientific knowledge used in manual assertion (ECO:0005547)
References: PMID 26399832

Complex: CRL3 E3 ubiquitin ligase complex, KBTBD8 variant
Complex Portal accession: CPX-8941
Also called: CRL-KBTBD8 complex

E3 ubiquitin ligase which catalyzes the transfer of ubiquitin from an E2 enzyme to a substrate bound to a substrate receptor by promoting the formation of an isopeptide bond between the Ub carboxy-terminus and specific lysine side chains on the substrate.CRL3-KBTBD8 monoubiquitylates NOLC1 (Q14978) and its paralogue TCOF1 (Q13428), driving the formation of the ribosome biogenesis complex (CPX-8940)

Properties: The cullin protein (CUL3) acts as an assembly factor that provides a scaffold for assembly of a RING box-domain protein (RBX1) and a BTB (Bric-a-brac, Tramtrack, and Broad) domain-containing proteins as substrate receptor. The BTB adaptor domain dimerizes and recruits two CUL3 subunits into the CRL3 complex via an 8 amino acid N-terminal extension sequence of CUL3 which enables binding to the 3-box, a two-helix extension of the BTB domain, in a hydrophobic groove centrally located between the BTB and BACK domains of the adaptor. The BTB-containing proteins typically host a second protein-protein interaction domain, so that a single subunit functions as both adaptor and substrate-recognition module.

Gene Ontology: Cul3-RING ubiquitin ligase complex (GO:0031463); proteasome-mediated ubiquitin-dependent protein catabolic process (GO:0043161); ubiquitin binding (GO:0043130); ubiquitin protein ligase activity (GO:0061630)